Tryptophan metabolism in Escherichia coli UM146
Subsystem of iUMN146_1321, a genome-scale metabolic model of Escherichia coli UM146. It holds 1 reaction and 1 gene.

1. Tryptophan transaminase, EC 2.6.1.27
   2-Oxoglutarate + L-Tryptophan <-> L-Glutamate + Indolepyruvate C11H8NO3  (cytosol)
   Genes: UM146_20410